quercetin triglucoside biosynthesis

Organisms with evidence: Arabidopsis thaliana, Citrus x paradisi, Allium cepa, Rosa hybrid cultivar
Source: MetaCyc

Identifier: PWY-7173
Pathway class: Flavonol Biosynthesis; Glycosylation
Linked pathways: quercetin -> flavonol biosynthesis
Expected taxonomic range: Fabaceae
Expected taxonomic range: Fabaceae

Reactions in order:
1. UDP-α-D-glucose + quercetin => UDP + quercetin-3-glucoside + H+ (EC 2.4.1.91; RXN1F-462)
   enzyme: quercetin UDP-glucosyltransferase [Arabidopsis thaliana], encoded by UGT71B1 (At3g21750)
   enzyme: quercetin 3-O-glucosyltransferase, gene not recorded (protein flavonol 3-O-glucosyltransferase); inhibited by UDP (allosteric)
   enzyme: quercetin 3-O-glucosyltransferase [Citrus x paradisi], encoded by F3OGT (C5MR71); inhibited by diethylpyrocarbonate, tetranitromethane, diacetyl, UDP (allosteric), Fe2+, 2,4-dinitrobenzenesulfonyl chloride, Zn2+, N-bromosuccinimide, Cu2+, 1-fluoro-2,4-dinitrobenzene, 5,5'-dithio-bis-2-nitrobenzoate
   enzyme: UDP-glucose:quercetin 3-O-glucosyltransferase, gene not recorded (protein flavonol 3-O-glucosyltransferase)
   enzyme: quercetin 3-O-glucosyltransferase, gene not recorded (protein flavonoid 3-O-glucosyltransferase)
   enzyme: quercetin-3-O-glucosyltransferase, gene not recorded
   enzyme: quercetin-3-O-glucosyltransferase [Allium cepa], encoded by UGT73G1 (Q7XJ50)
   enzyme: quercetin 3-O-glucosyltransferase [Rosa hybrid cultivar], encoded by UF3GT2 (A8CDW8)
   enzyme: flavonol 3-O-glucosyltransferase, gene not recorded
   enzyme: UDP-glucose:quercetin 3-O-glucosyltransferase [Arabidopsis thaliana], encoded by AT4g01070, UGT73B2 (UGT73B2)
2. UDP-α-D-glucose + quercetin-3-glucoside => quercetin 3-O-β-D-glucosyl-(1->2)-β-D-glucoside + UDP (EC 2.4.1.239; RXN-14000)
   enzyme: quercetin 3-O-glucoside 2"-glucosyltransferase, gene not recorded (protein flavonol 3-O-glucoside glucosyltransferase); inhibited by UDP (allosteric)
3. UDP-α-D-glucose + quercetin 3-O-β-D-glucosyl-(1->2)-β-D-glucoside => quercetin 3-O-β-D-glucosyl-(1->2)-glucosyl-(1->2)-β-D-glucoside + UDP + H+ (EC 2.4.1.240; RXN-14001)
   enzyme: quercetin 3-O-diglucoside 2"-glucosyltransferase, gene not recorded (protein flavonol 3-O-diglucoside glucosyltransferase); inhibited by UDP (allosteric)

Genes (6): UGT71B1, F3OGT, UGT73G1, UF3GT2, AT4g01070, UGT73B2
